EC 1.14.14.173: 2,4,6-trichlorophenol monooxygenase

Reaction catalysed:
- 2,4,6-trichlorophenol + FADH2 + O2 = 2-chloro-6-hydroxy-1,4-benzoquinone + FAD + 2 chloride + 3 H(+)
Comments:
- The enzyme, characterized from Cupriavidus pinatubonensis, participates in the degradation of 2,4,6-trichlorophenol, a compound that has been used for decades as a wood preservative.
- The enzyme is a multifunctional flavin-dependent monooxygenase that catalyzes two different reactions to displace two chlorine atoms, a monooxygenase reaction followed by a hydrolysis reaction that takes advantage of the reactivity of the product of the first reaction, 2,6-dichloro-1,4-benzoquinone.
- The large amount of FADH2 that is required is generated by a dedicated flavin reductase (TcpB). cf. EC 1.14.14.172.
Class: Oxidoreductases (EC 1.-.-.-) > Acting on paired donors, with incorporation or reduction of molecular oxygen. The oxygen incorporated need not be derived from O2 (EC 1.14.-.-) > With reduced flavin or flavoprotein as one donor, and incorporation of one atom of oxygen (EC 1.14.14.-)
Rhea reactions: 2,4,6-trichlorophenol + FADH2 + O2 = 2-chloro-6-hydroxy-1,4-benzoquinone + FAD + 2 chloride + 3 H(+) (RHEA:73231)
Pathways recorded on its proteins:
- Aromatic compound metabolism (1)
- Xenobiotic degradation (1)

Swiss-Prot proteins (1 in 1 organisms):
- Cupriavidus pinatubonensis (strain JMP 134 / LMG 1197) (Cupriavidus necator (strain JMP 134)): tcpA (Q471I2)
